Transcription factor: Six5 (sine oculis-related homeobox 5)
Species: Mus musculus
Database: TRRUST v2
Content: regulatory links found by sentence-based text mining and checked by hand

Activated targets (1):
- Igfbp5 (insulin-like growth factor binding protein 5): PMID 11978764
